Candidate Homo sapiens genes, from OCR of the figure and alias matching: LRP11, CTNNB1, STAT3, PTEN, LIF

Caption: Effect of the PD-L1/PD-1 signaling pathway in immunotherapyIL-17, TNF-α, LRP11, IL-6, leptin, MLL3, lncRNA KCNQ1OT1, and lncRNA AMPC upregulate PD-L1 expression and then exert their suppressive roles in tumor immunity. Chemerin, JAK inhibitor 1, miR-195, and miR-16 downregulate PD-L1 expression and then exert their inhibitory effect on tumorigenesis and improve tumor immunotherapy.
Paper: The roles of PD-1/PD-L1 in the prognosis and immunotherapy of prostate cancer. Yichi Xu, et al. Mol Ther. 2021 Jun 2;29(6):1958-1969. PMC8178461, F1
Pathway figure: Roles of PD-1/PD-L1 in the prognosis and immunotherapy of prostate cancer
